MNXR195598: thymine transport out via proton antiport (periplasm)

Reaction: PMF (MNXM01) [side 1] + Thymine (MNXM1369303) [side 2] = PMF (MNXM01) [side 2] + Thymine (MNXM1369303) [side 1]
Mass and charge balanced. Transport between compartments.
Compounds:
- PMF (MNXM01; mnx:PMF), H, charge 1, SMILES [H+]
- Thymine (MNXM1369303; seedM:cpd00151), C5H6N2O2, charge 0, SMILES CC1C=NC(=O)NC1=O

The same reaction in each source database:
- ModelSEED rxn09308 (thymine transport out via proton antiport (periplasm); THYMt3pp; Transport of thymine; thymine reversible transport via proton antiport; thymine transport out via proton antiport): H+ [outside] + Thymine [inside] = H+ [inside] + Thymine [outside]
- ModelSEED rxn09656 (Transport of thymine, extracellular; Transport of thymine; U220; thymine reversible transport via proton antiport; thymine transport out via proton antiport): H+ [outside] + Thymine [inside] = H+ [inside] + Thymine [outside]
